SKIL (SKI like proto-oncogene)
Homo sapiens, CollecTRI2

Regulator class: DNA-binding transcription factor
Content: signed links from curated resources and from text mining of abstracts (ExTRI2); counts in brackets are statements of an increase or a decrease

Activated targets (8):
- MMP13 (matrix metallopeptidase 13): ExTRI2; PMID 37389959
- ESR1 (estrogen receptor 1): ExTRI2; PMID 22227247
- SNAI2 (snail family transcriptional repressor 2): ExTRI2; PMID 23764425
- SIN3A (SIN3 transcription regulator family member A): ExTRI2; PMID 18212064
- SBNO1 (strawberry notch homolog 1): ExTRI2; PMID 9349712
- TP53 (tumor protein p53): ExTRI2 (6 up, 0 down); PMID 22805162, 23418461
- CDKN2B (cyclin dependent kinase inhibitor 2B): ExTRI2; PMID 17215516
- FN1 (fibronectin 1): ExTRI2; PMID 16959829

Repressed targets (18):
- SMAD2 (SMAD family member 2): ExTRI2 (0 up, 2 down); PMID 10705283, 12793438
- SMAD4 (SMAD family member 4): ExTRI2 (0 up, 4 down); PMID 12764135, 12793438, 10705283
- SMURF2 (SMAD specific E3 ubiquitin protein ligase 2): ExTRI2; PMID 16625151
- COL1A2 (collagen type I alpha 2 chain): ExTRI2; PMID 17469184
- SERPINE1 (serpin family E member 1): ExTRI2, NTNU Curated (0 up, 4 down); PMID 16966324, 19383336, 19966340
- SMAD7 (SMAD family member 7): ExTRI2, HTRI, TRRUST, DoRothEA_A (1 up, 10 down); PMID 16442497, 23154975, 31836508
- MYC (MYC proto-oncogene, bHLH transcription factor): ExTRI2, NTNU Curated (0 up, 3 down); PMID 15930298
- TIMP1 (TIMP metallopeptidase inhibitor 1): ExTRI2; PMID 37389959
- SKIL (SKI like proto-oncogene): NTNU Curated; PMID 22674574
- ID1 (inhibitor of DNA binding 1): ExTRI2; PMID 22767605
- TGFB1 (transforming growth factor beta 1): ExTRI2; PMID 19383336, 23178716
- AFP (alpha fetoprotein): ExTRI2 (0 up, 3 down); PMID 15657445, 18212064
- SMAD3 (SMAD family member 3): ExTRI2 (0 up, 4 down); PMID 28115165, 12793438
- ITGB3 (integrin subunit beta 3): ExTRI2 (1 up, 1 down); PMID 24637302
- CDKN1A (cyclin dependent kinase inhibitor 1A): ExTRI2, NTNU Curated (1 up, 3 down); PMID 16966324, 17215516, 19383336
- ADAM12 (ADAM metallopeptidase domain 12): ExTRI2, TRRUST (1 up, 4 down); PMID 20457602
- MYOG (myogenin): ExTRI2, GOA (0 up, 3 down); PMID 16966324
- FSHB (follicle stimulating hormone subunit beta): ExTRI2, NTNU Curated (1 up, 6 down); PMID 21659477

Targets with no sign in the literature, given a positive sign by the database's default rules (10):
- TTF1 (transcription termination factor 1): ExTRI2; PMID 22227247
- ADAM9 (ADAM metallopeptidase domain 9): ExTRI2; PMID 23154181
- TP63 (tumor protein p63): ExTRI2; PMID 23154181
- SKI (SKI proto-oncogene): ExTRI2; PMID 34740826
- TAS2R64P (taste 2 receptor member 64, pseudogene): ExTRI2; PMID 22227247
- PLSCR1 (phospholipid scramblase 1): ExTRI2; PMID 23621864
- DIXDC1 (DIX domain containing 1): ExTRI2; PMID 19339625
- RNF111 (ring finger protein 111): ExTRI2; PMID 34740826
- MMP2 (matrix metallopeptidase 2): ExTRI2; PMID 23832742
- MMP9 (matrix metallopeptidase 9): ExTRI2; PMID 23832742
